TBPL1: innate immunity interactions
Curated in InnateDB. Organism: Homo sapiens.

- APP physically associates with TBPL1 (physical association). protein array, PMID 21832049